RPL18P13 (Homo sapiens): relations recorded in Comparative Toxicogenomics Database

RPL18P13 is affected by N-Nitrosopyrrolidine [PMID 32234424]; N-methyl-4-phenylpyridinium [PMID 24810058]; benzo[a]pyrene [PMID 32234424]; chloropicrin [PMID 26352163]; temozolomide [PMID 31758290].